Pathway: acetyl-CoA biosynthesis
Organism: Listeria innocua serovar 6a (strain ATCC BAA-680 / CLIP 11262)

Class: Metabolic intermediate biosynthesis

Sub-pathway: acetyl-CoA from acetate
Step 1 of 2: Acetate kinase 1, gene ackA1 (lin1616), UniProt Q92BD4, EC 2.7.2.1
  acetate + ATP = acetyl phosphate + ADP [RHEA:11352]
  Cofactors: Mg(2+), Mn(2+)
  Location: Cytoplasm
  Evidence for the pathway: by sequence model
Step 1 of 2: Acetate kinase 2, gene ackA2 (lin1132), UniProt Q92CN9, EC 2.7.2.1
  acetate + ATP = acetyl phosphate + ADP [RHEA:11352]
  Cofactors: Mg(2+), Mn(2+)
  Location: Cytoplasm
  Function: Catalyzes the formation of acetyl phosphate from acetate and ATP. Can also catalyze the reverse reaction.
  Evidence for the pathway: by sequence model
